# NADPH oxidase organizer 1 (gene NOXO1, UniProt Q8NFA2, HMDBP09205, locus 16p13.3); also called NADPH oxidase regulatory protein, Nox organizer 1, Nox-organizing protein 1, SH3 and PX domain-containing protein 5

Organism: Homo sapiens
Type: enzyme
Location: Peripheral membrane protein; Cytoplasmic side; Isoform 3:Cell membrane
General function: Involved in protein binding
Specific function: Constitutively potentiates the superoxide-generating activity of NOX1 and NOX3 and is required for the biogenesis of otoconia/otolith, which are crystalline structures of the inner ear involved in the perception of gravity. Isoform 3 is more potent than isoform 1 in activating NOX3. Together with NOXA1, may also substitute to NCF1/p47phox and NCF2/p67phox in supporting the phagocyte NOX2/gp91phox superoxide-generating activity
Domains: PX (PF00787), SH3_1 (PF00018)

## Associated metabolites
Hydrogen peroxide; Ecabet (PMID 15458921)

## Gene Ontology
Function: phosphoinositide binding; binding; phospholipid binding; protein binding; lipid binding
Process: cell communication; cellular process

## References
PMID 15489334, PMID 12716910, PMID 15824103, PMID 14617635, PMID 16329988, PMID 12657628, PMID 17126813, PMID 12473664, PMID 15949904, PMID 15326186